Immune microenvironment of HCC
Combined Immunotherapy in Treating Patients with Advanced Hepatocellular Carcinoma. Karen Hoi Lam Li, et al. Biomedicines. 2025 Dec;13(12). PMC12731196, F1

Immune microenvironment of HCC. APCs serve as an important link between the innate and adaptive immune responses. Dendritic cells are specialised APCs, which take up tumour antigens as peptide fragments. Antigen is displayed on MHC and recognised by TCR on CD4+ T cells. Interaction between B7 protein (CD80/86) on dendritic cells and CD28 on CD4+ T cells produces a costimulatory signal, whereas binding B7 protein with CTLA-4 results in an inhibitory response. CTLA-4 is also constitutively expressed on Tregs and helps maintain immune tolerance. A CTLA-4-blocking antibody would enhance CD4+ T cell activation and suppress the activity of Tregs. CD8+ T cells recognise tumour antigens presented by MHC. CD8+ T cells mediate cytotoxicity through exocytosis and the Fas/FasL pathway. Activated CD8+ T cells display PD-1 on their surface, which interacts with PD-L1 and PD-L2 on tumour cells to generate coinhibitory signals. PD-1- and PD-L1-blocking antibodies enhance the activity of CD8+ T cells in peripheral tissues and inside HCC. VEGF activation promotes angiogenesis, leading to HCC progression and metastasis. CTNNB1-mutated HCC with Wnt/β-catenin pathway activation has been reported to be resistant to immunotherapy. Dysregulated Wnt/β-catenin signalling is a major contributor to MASLD-HCC pathogenesis. Aberrant activation of PI3K-AKT-mTOR and RAS-MAPK pathways is implicated in HBV-related HCC. Treg, MDSC, and TAM (the M2 subtype) are responsible for the immunosuppressive tumour microenvironment in HCC. Abbreviations: antigen-presenting cell (APC), anti-vascular endothelial growth factor (anti-VEGF), cytotoxic T lymphocytes (CD8+ T cells), cytotoxic T-lymphocyte-associated protein 4 (CTLA-4), helper T cells (CD4+), myeloid-derived suppressor cells (MDSC), natural killer cells (NK cells), programmed cell death ligands 1 (PD-L1), programmed cell death protein-1 (PD-1), regulatory T cell (Treg), tumour-associated macrophage (TAM). Created 2025. https://BioRender.com/27hw1dt (accessed on 18 November 2025)

Candidate Homo sapiens genes, from OCR of the figure and alias matching: CD4, APC, CD28, CD40, FAS, TAM, CTNNB1, KIT, MTOR
